Possible Homo sapiens genes, matched automatically to the figure's text: TLR4, TLR8, TLR7, MYD88, TLR9, TRAF3, IRAK1, TANK, TBK1, TRAF6, IRF3

Caption: KSHV regulation of the TLR signaling pathway. Upon KSHV infection, TLRs that are expressed either on the cell surface (TLR-2 and 4) or in endosomes (TLR-3, 4, 7, 8, and 9) recruit TIR-domain containing MyD88 and TRIF adaptor molecules. The MyD88 and TRIF molecules then recruit downstream molecules, culminating in the activation of transcription factors such as IRF3/7 and NF-κB, which regulate the production of type I IFNs and inflammatory cytokines.
Paper: Role of Pattern Recognition Receptors in KSHV Infection. Timsy Uppal, et al. Cancers (Basel). 2018 Mar;10(3):85. PMC5876660, F3
Pathway figure: KSHV regulation of the TLR signaling pathway
